class a rhodopsin aminergic adrenoceptors
Organism: Homo sapiens
Source: GPCRdb, functional category of intercellular communication
Parent category: receptor

Members (9):
1. ADRA1A, ADRA1B, ADRA1D, ADRA2A, ADRA2B, ADRA2C, ADRB1, ADRB2, ADRB3